Or5ak20 (MGI:MGI:3030822)
GO-CAM causal activity model. Organism: Mus musculus.

Annotated activities:
- Or5ak20 acts causally upstream of or within G protein-coupled receptor signaling pathway [sequence alignment: PMID 14611657]
- Or5ak20 acts causally upstream of or within sensory perception of smell [sequence alignment: PMID 14611657]
- Or5ak20 has olfactory receptor activity [sequence alignment: PMID 14611657]
Other statements:
- Or5ak20 (located in membrane) [sequence alignment: PMID 14611657]